# hsa-miR-6785-5p

Organism: Homo sapiens
Source: miRTarBase
Content: experimentally tested microRNA to target interactions; genes are those of the organism named

Weak evidence from HITS-CLIP, PMID 19536157 (11):
BTNL3 CD200R1 DPYSL5 OGG1 RRM2 SCAND3 SNX12 SOWAHA STK35 ZCCHC24 ZNF503

Weak evidence from HITS-CLIP, PMID 22927820 (2):
ZNF674 SNX27

Weak evidence from HITS-CLIP, PMID 23313552 (83):
SPAST, ZNF417, PURB, MOB3A, FYTTD1, ZNF749, MSL2, CLCC1, PNMA2, CDH7, AGXT2, GPBP1, GP5, SYTL3, ATXN3, SNRPD3, AGTRAP, MRNIP, HAVCR1, ZNF548, SLC27A1, GLUL, ADIPOQ, WARS1, TACO1,
SIT1, EPG5, HBS1L, TTC21B, COX18, MANSC1, ZNF681, ZNF641, ZNF695, CAMLG, CCDC120, AGBL5, PRR13, MYADM, TMEM120B, SCNM1, EVI5, PIGR, SLC60A1, TMPRSS12, FBXO45, C3, CCDC80, GARIN1A, PJVK,
NCMAP, MOCS3, PLLP, MICOS10, KIAA1328, SLC1A5, YME1L1, GAPVD1, GOLGA3, LLGL1, DHDDS, RAB33B, INMT, NDUFS5, ZNF117, RAB4A, DHODH, MED16, GPKOW, DTD2, TES, QPCTL, RETREG2, ZNF460, ZNF708,
GEMIN4, ZNF17, ZYG11A, ARL10, C11orf58, ANKRD40, CEP104, ZMYM1

Weak evidence from HITS-CLIP, PMID 23706177 (21):
SLC38A7 COX6B1 ITGA3 IBA57 SLC11A2 SAR1A INTS7 F2RL2 PHACTR4 PLEKHB2 SMS DUSP19 EIF4A3 PRXL2C ARL8B TRMT9B MAPK1IP1L PRIM2 BRI3BP IKZF3 EXOSC2

Weak evidence from HITS-CLIP, PMID 23824327 (172):
ABI2 ACAA2 ACAP2 AFG2A AGAP9 AHR AKIP1 ANGPT4 APOBEC3F AQP6 ARMH3 ARSK ATF6 ATL3 ATP1B4 ATP6V1A CAPN7 CAPZB CBY3 CCDC77 CD3D CD40LG CDKAL1 CEP43 CEP97
CERT1 CHMP1B CHORDC1 CLEC7A COXFA4P1 CPSF2 CRCP CRIPT CRKL CRTAP CSTF1 DESI1 DNAH9 DNAL1 DOCK7 DSEL DSN1 EBNA1BP2 ERCC6L2 FAT3 FBXW8 FOSL2 FRRS1 GCNT4 GGCX
GLP2R GPC4 GRWD1 HECTD3 HINT1 HOOK3 HSD17B12 IGF1 IGSF6 ING1 ITGB3 KIAA1210 KIF1C KLHL21 KLHL26 KLLN LINC00598 LONRF2 LRIG2 LRRC47 LYSET MACF1 MBL2 MCF2L2 MED28
MMAB MOB1B MRPS16 MTMR10 MYH9 NAV1 NDUFA7 NKRF NPR1 NUDT19 NUP155 OSBPL10 OSBPL2 PAPOLA PCDHB11 PDE7A PGAM5 PLCE1 PLD6 PLEKHA1 PLEKHH1 PMPCA POLR2J3 POLR3D POLR3K
POPDC1 PPEF2 PPM1D PPM1L PPTC7 PRICKLE1 PRRG4 PTRH2 RAB36 RAP2B RASSF9 RBMS2 RFTN2 RHOF RNF24 RPL7L1 RRAD SCD5 SGTB SLC10A6 SLC16A4 SLC19A3 SLC1A2 SLC25A34 SLC29A4
SLFN12L SMAD9 SMTNL2 SNRPD1 SNX1 SSR1 SSR3 STK4 STRIP2 SYNJ2 TASOR TBC1D19 TESMIN THAP5 TIAL1 TMEM91 TMPPE TMPRSS11BNL TMTC1 TOR1AIP2 TOX4 TRAF3IP2 TRIM13 TRIM65 TRIM66
TRUB2 TTC39B UBE2D4 UBXN2B ULBP3 UPK3BL1 UQCRQ WDR75 WIZ WWTR1 XKR4 ZKSCAN3 ZNF124 ZNF280C ZNF284 ZNF324B ZNF451 ZNF500 ZNF665 ZNF701 ZNF770 ZNF878

Weak evidence from HITS-CLIP, PMID 24906430 (2):
- ITGA11 (integrin subunit alpha 11)
- UBLCP1 (ubiquitin like domain containing CTD phosphatase 1)

Weak evidence from HITS-CLIP, PMID 27418678 (9):
- ARL5C (ARF like GTPase 5C)
- MAPKAPK5 (MAPK activated protein kinase 5)
- MATN3 (matrilin 3)
- NRIP3 (nuclear receptor interacting protein 3)
- RAB21 (RAB21, member RAS oncogene family)
- RBM43 (RNA binding motif protein 43)
- SHISA2 (shisa family member 2)
- TRAPPC2 (trafficking protein particle complex subunit 2)
- TVP23C (trans-golgi network vesicle protein 23 homolog C)

Weak evidence from PAR-CLIP, PMID 20371350 (20):
- ARPC3 (actin related protein 2/3 complex subunit 3)
- ATP6V1B1 (ATPase H+ transporting V1 subunit B1)
- DNAH10OS (dynein axonemal heavy chain 10 opposite strand)
- DNAJC24 (DnaJ heat shock protein family (Hsp40) member C24)
- EXOC8 (exocyst complex component 8)
- GCFC2 (GC-rich sequence DNA-binding factor 2)
- GPR173 (G protein-coupled receptor 173)
- GPRC5C (G protein-coupled receptor class C group 5 member C)
- HES6 (hes family bHLH transcription factor 6)
- IQSEC3 (IQ motif and Sec7 domain ArfGEF 3)
- LINC02907 (long independently transcribed non-coding RNA 2907)
- ONECUT3 (one cut homeobox 3)
- PLAGL2 (PLAG1 like zinc finger 2)
- RAB11B (RAB11B, member RAS oncogene family)
- RPP25 (ribonuclease P/MRP subunit p25)
- SLC35E2A (solute carrier family 35 member E2A (pseudogene))
- SUSD1 (sushi domain containing 1)
- THRA (thyroid hormone receptor alpha)
- TPCN2 (two pore segment channel 2)
- ZBTB37 (zinc finger and BTB domain containing 37)

Weak evidence from PAR-CLIP, PMID 21572407 (5):
- ADAR (adenosine deaminase RNA specific)
- BMP3 (bone morphogenetic protein 3)
- KLF8 (KLF transcription factor 8)
- TRIM44 (TRIM family member 44)
- TSPYL1 (TSPY like 1)

Weak evidence from PAR-CLIP, PMID 22012620 (4):
RPRD2 IER5 PHC1 VSTM5

Weak evidence from PAR-CLIP, PMID 22100165 (5):
BEST3 CFAP65 JUN RAD51B ZNF491

Weak evidence from PAR-CLIP, PMID 22291592 (2):
DYRK1B, TAGLN

Weak evidence from PAR-CLIP, PMID 23446348 (33):
- ALG10B (ALG10 alpha-1,2-glucosyltransferase B)
- ARL5B (ARF like GTPase 5B)
- CDKN1B (cyclin dependent kinase inhibitor 1B)
- CEP20 (centrosomal protein 20)
- CPM (carboxypeptidase M)
- DFFA (DNA fragmentation factor subunit alpha)
- DNAH17 (dynein axonemal heavy chain 17)
- DNAJC8 (DnaJ heat shock protein family (Hsp40) member C8)
- DUSP28 (dual specificity phosphatase 28)
- ESCO2 (establishment of sister chromatid cohesion N-acetyltransferase 2)
- FBXW2 (F-box and WD repeat domain containing 2)
- GNG4 (G protein subunit gamma 4)
- IRAK3 (interleukin 1 receptor associated kinase 3)
- LSG1 (large 60S subunit nuclear export GTPase 1)
- METTL14 (methyltransferase 14, N6-adenosine-methyltransferase non-catalytic subunit)
- NCKIPSD (NCK interacting protein with SH3 domain)
- NRF1 (nuclear respiratory factor 1)
- PDGFRA (platelet derived growth factor receptor alpha)
- RAD51 (RAD51 recombinase)
- RPP30 (ribonuclease P/MRP subunit p30)
- RRP7A (ribosomal RNA processing 7 homolog A)
- SLC25A45 (solute carrier family 25 member 45)
- SUGT1 (SGT1 assembly cochaperone of MIS12 kinetochore complex)
- SUMF2 (sulfatase modifying factor 2)
- TMEM11 (transmembrane protein 11)
- TMEM167A (transmembrane protein 167A)
- TMEM41B (transmembrane protein 41B)
- UBL4A (ubiquitin like 4A)
- UBXN2A (UBX domain protein 2A)
- ZCCHC8 (zinc finger CCHC-type containing 8)
- ZFAND4 (zinc finger AN1-type containing 4)
- ZNF250 (zinc finger protein 250)
- ZNF860 (zinc finger protein 860)

Weak evidence from PAR-CLIP, PMID 23592263 (231):
TMEM209, IP6K1, PHAX, YAE1, ZNF134, ADA2, SACK1B, NDUFA5, ZFHX3, ANKRD45, CES3, DNLZ, SEMA3F, PHF12, KCNK3, CTDNEP1, RBM8A, RNF111, DLGAP3, TJP3, PARP11, RASD1, WAC, NUP43, EIF5AL1,
AGO2, PRRT2, FEM1A, CST9, OTULINL, DDX19A, PGPEP1, TP53, NRBP1, MARK2, SLC29A1, EPHB2, RNF157, CAPN15, PLEKHG2, PPP2R2B, TMEM184C, ZNF317, CLSTN1, TMEM239, TBC1D25, PKNOX2, CACNB1, TSPYL4, BTF3L4,
RPS6KA4, ARL8A, CNOT6L, INO80E, MNT, NKX6-2, ZNF557, NOA1, MSI1, SFT2D2, SLC35F6, PRP4K, UBE2B, OPA3, ACADL, TM6SF2, RICTOR, PDE7B, TTF2, CRISPLD2, SNX19, FADS6, MYH14, FN3KRP, KHSRP,
NLGN2, MEX3A, NOL10, ANKRD13B, MAVS, DISC1, CALR, HAUS3, TBXA2R, PLEKHA3, C1D, HOXB13, CRLF3, NAT9, TET3, ZNF490, SREBF1, MLXIP, YIPF2, PGAM4, SSTR1, AK2, PARS2, ARHGAP31, UST,
NGFR, SESN2, GPATCH3, CBS, PNPLA6, ZBTB7B, ZNF740, LRRC20, CTDSP2, ASCL2, KRT80, SAMD10, AIP, HMGXB4, FBXL18, NCOR2, C10orf55, SACK1H, STARD3, PITPNA, DHX40, DPM2, ZNF394, C20orf96, TTLL1,
PRR12, CLSPN, RAB7A, ENTPD7, ZNF584, B3GALT5, BDNF-AS, CIAPIN1, ZNF70, SLC7A5, PGM2L1, HAVCR2, MBD6, NAV2, MAZ, SCAMP4, GCDH, ASB6, MAT2A, NRGN, LAX1, POTEG, CDK14, SCD, HOXC4,
SH3TC2, SLC47A1, PLXND1, SRRD, DUSP7, TOMM20, PPFIA3, LINGO3, STOML3, CREBL2, DPH2, CAMK2A, ISL2, MORN4, KANSL1, QSOX2, CASZ1, STRN4, MPLKIP, TIGD5, SREBF2, KBTBD12, HAP1, SSBP2, NFIX,
CYP2W1, COL5A1, XRCC6, TANGO2, NFIC, SERAC1, ZFP69B, STK11, PHYHIP, HHIP, KCNA5, CYP20A1, IGFBP4, RFT1, CARM1, CHRDL1, BTG2, SUMO1, MGAT5B, POTEM, CNBP, WNT7B, NFAT5, VPS37C, ZNF562,
ATP2A3, TLCD2, SLITRK5, TMPRSS5, MIGA2, SIPA1, TMEM63C, SRCIN1, HACE1, MAT1A, KCTD2, TTLL9, MINK1, RAB2B, ASXL1, AMER1, CCL22, UBE2S, MRPL12, FTSJ3, TRAF6, PTPRE, NOVA2, HLA-A, QDPR,
MLLT1, EMID1, GATA6, NEUROD2, SNU13, SYNGR1

Weak evidence from PAR-CLIP, PMID 23708386 (1):
IFFO2

Weak evidence from PAR-CLIP, PMID 24398324 (8):
H2BC5 KRT8 LONRF3 MKNK2 PLCG2 SNTN ZCCHC3 ZFP36L1

Weak evidence from PAR-CLIP, PMID 26701625 (128):
ADGRF2P, ADGRL1, ADRM1, AHDC1, ALDOA, ANKRD52, AP2M1, ARHGAP39, BCL2L1, BICDL1, C11orf98, C17orf75, C8orf82, CAPN1, CBX2, CBX6, CD44, CDC37, CDCP1, CDKN1A, CFL1, CHST1, CLEC17A, CRY2, DCAKD,
DUSP4, ECE1, EFNB1, EIF1AD, EIF5A, ELFN2, ELL, FAHD1, FKBP8, FOXO6, FURIN, FZD7, GEN1, GET3, GIPC1, GPR107, GPRC5A, GPS1, GTF3C1, HLA-C, HOXB6, HOXC8, JAKMIP3, KDM6B, KLC2,
KLHDC10, KLHL36, KMT2D, LASP1, LMNB2, LSM2, MAP2K7, MICB, MICOS10-NBL1, MLEC, MRPL44, MUC3A, MYO18A, MYPN, NACC1, NBL1, NCEH1, NECTIN1, NIBAN2, NPLOC4, NPTXR, NR1H2, NTSR1, OGDH, PCCB,
PEAK1, PELP1, PEX26, PFKFB3, PGAM1, PGBD4, PHC2, PLCD3, PLXNA1, PNPLA2, PPP1R9B, PPP2R1A, PTGES2, PTPA, RAB1B, RALY, RNF187, SART3, SENP2, SETD7, SH3BP1, SIN3A, SLC16A3, SLC2A4RG, SLC5A5,
SMTN, SNX11, SPEF1, SPEM1, SPRY4, SSU72, STX1A, SUPT7L, SUSD6, TCTN2, TERF1, TGFBR3L, TMEM127, TPPP, TRAPPC10, TRIR, TRMU, TSKU, TTC9C, TTYH3, USP22, WDR45B, YWHAZ, YY1, ZBTB3,
ZNF560, ZNF587, ZNF726

Weak evidence from PAR-CLIP, PMID 27292025 (88):
ABCG8, ASPA, BCL10, BKGD, CCSER2, CD180, CDC42EP4, CDR1, CGNL1, CLPB, CRPPA, CYP51A1, CYTH2, DMKN, DNTTIP2, EEF2K, ESF1, FAM151B, FBXO48, FDXACB1, FOXK1, FOXP4, GCNT3, GINM1, GNAI3,
GNPTG, HEXA, IGSF8, INTS13, IRGQ, LRRC3C, MDM2, MORC4, MRPS23, MSMO1, MYBL2, MYOM2, NOL9, NPC1L1, OCIAD2, PDZD8, PHB2, PLEKHG3, PPFIBP1, PPP1R12B, PRR5-ARHGAP8, PTK6, RAB5B, RANBP6, RASA4,
RDH10, REEP3, RESF1, RIF1, RPL18A, S1PR2, SCO1, SCRG1, SENP5, SERTAD1, SIGLEC14, SP140L, SPATA2, SRSF7, TCF23, TGS1, TMED10, TNNI1, TOLLIP, TRAPPC2B, TRIM72, TRMO, TTL, TXNDC16, TYRO3,
ULK2, UNK, USP6NL, VPS53, WFDC8, XTBD1, YES1, YPEL2, ZDHHC24, ZNF329, ZNF713, ZNF790, ZSCAN22
